A compound

[Properties]
  Formula: C3H9Se
  Exact mass: 124.9869
  Mol weight: 124.07

[Reactions]
  S-Adenosyl-L-methionine + Dimethyl selenide <=> S-Adenosyl-L-homocysteine + this compound (R09370, EC 2.1.1.96)

[Pathways]
  Selenocompound metabolism (map00450)

Name of this compound: Trimethylselenonium
KEGG compound C18872

[Cross-references]
  CAS: 25930-79-4
  PubChem: 124489544
